Kinetic measurements of one enzymatic reaction
Bos taurus: xanthine oxidase (EC 1.17.3.2), XDH (P80457). Source: Xanthine oxidase from human liver: purification and characterization (PMID 3010873).
  - forward direction; tissue milk; rate law Michaelis-Menten; pH 6.8, 37 °C; Vmax 3.167e-06 ± 1.5e-07 mol s^-1 g^-1, Km(Purine) 7e-07 ± 9e-08 M
Homo sapiens: xanthine oxidase (EC 1.17.3.2), XDH (P47989). Source: Xanthine oxidase from human liver: purification and characterization (PMID 3010873).
  - forward direction; tissue liver; rate law Michaelis-Menten; pH 6.8, 37 °C; Vmax 7e-07 ± 3.333e-08 mol s^-1 g^-1, Km(Purine) 0 to 1e-06 ± 1e-07 M, concentration(Purine) 0 to 0.0005 M

Reaction: H2O + O2 + Purine <-> H2O2 + 7,9-Dihydropurin-8-one (SABIO-RK)